withaferin A
Rattus norvegicus, Comparative Toxicogenomics Database, MeSH C009684

Interactions in context:
- withaferin A inhibits the reaction [Cholesterol, Dietary results in decreased expression of AKT1 protein] (PMID 35734936)
- withaferin A inhibits the reaction [Cholesterol, Dietary results in increased activity of ALOX15 protein] (PMID 35734936)
- withaferin A inhibits the reaction [Cholesterol, Dietary results in increased expression of BAX protein] (PMID 35734936)
- withaferin A inhibits the reaction [Cholesterol, Dietary results in decreased expression of BCL2 protein] (PMID 35734936)
- withaferin A inhibits the reaction [Cholesterol, Dietary results in increased expression of BCL2L11 protein] (PMID 35734936)
- withaferin A inhibits the reaction [Cholesterol, Dietary results in increased expression of CASP3 protein] (PMID 35734936)
- withaferin A inhibits the reaction [Cholesterol, Dietary results in decreased expression of CASP9 protein] (PMID 35734936)
- withaferin A inhibits the reaction [Cholesterol, Dietary results in decreased activity of CAT protein] (PMID 35734936)
- withaferin A inhibits the reaction [Cholesterol, Dietary results in increased expression of CP protein] (PMID 35734936)
- withaferin A inhibits the reaction [Cholesterol, Dietary results in increased expression of CRP protein] (PMID 35734936)
- withaferin A inhibits the reaction [Cholesterol, Dietary results in increased expression of FAS protein] (PMID 35734936)
- withaferin A inhibits the reaction [Cholesterol, Dietary results in increased expression of IL6 protein] (PMID 35734936)
- withaferin A inhibits the reaction [Cholesterol, Dietary results in increased expression of MPO protein] (PMID 35734936)
- withaferin A inhibits the reaction [Cholesterol, Dietary results in increased expression of NOS2 protein] (PMID 35734936)
- withaferin A inhibits the reaction [Cholesterol, Dietary results in increased expression of TNF protein] (PMID 35734936)

Effects on cell and tissue processes:
- withaferin A inhibits the reaction [[Cholesterol, Dietary affects cholesterol metabolic process] which results in decreased abundance of Cholesterol, HDL], in Serum (PMID 35734936)
- withaferin A inhibits the reaction [[Cholesterol, Dietary affects cholesterol metabolic process] which results in increased abundance of Cholesterol], in Serum (PMID 35734936)
- withaferin A inhibits the reaction [[Cholesterol, Dietary affects cholesterol metabolic process] which results in increased abundance of Cholesterol, LDL], in Serum (PMID 35734936)
- withaferin A inhibits the reaction [[Cholesterol, Dietary affects glutathione metabolic process] which results in decreased abundance of Glutathione], in Liver (PMID 35734936)
- withaferin A inhibits the reaction [Cholesterol, Dietary results in decreased glutathione peroxidase activity], in Liver (PMID 35734936)
- withaferin A inhibits the reaction [Cholesterol, Dietary results in increased inflammatory response], in Liver (PMID 35734936)
- withaferin A inhibits the reaction [[Cholesterol, Dietary affects lipid catabolic process] which results in increased abundance of Thiobarbituric Acid Reactive Substances], in Serum (PMID 35734936)
- withaferin A inhibits the reaction [Cholesterol, Dietary results in increased necrotic cell death], in Liver (PMID 35734936)
- withaferin A inhibits the reaction [[Cholesterol, Dietary affects nitric oxide metabolic process] which results in increased abundance of Nitric Oxide], in Monocytes (PMID 35734936)
- withaferin A inhibits the reaction [Cholesterol, Dietary results in increased prostaglandin-endoperoxide synthase activity], in Monocytes (PMID 35734936)
- withaferin A inhibits the reaction [[Cholesterol, Dietary affects prostaglandin metabolic process] which results in increased abundance of Dinoprostone], in Monocytes (PMID 35734936)
- withaferin A inhibits the reaction [Cholesterol, Dietary results in decreased superoxide dismutase activity], in Liver (PMID 35734936)
- withaferin A inhibits the reaction [[Cholesterol, Dietary affects triglyceride metabolic process] which results in increased abundance of Triglycerides], in Serum (PMID 35734936)
